Candidate Homo sapiens genes, from OCR of the figure and alias matching: CD28, LCK, ZAP70, BATF

Caption: PD-1 signaling pathway in T cells.When engaged with a ligand, PD-1 becomes phosphorylated at its cytoplasmic tyrosine residue, leading to binding of protein tyrosine phosphatases (PTPs), such as SHP2. SHP2 can dephosphorylate kinases and antagonize the positive signals that occur through TCR and CD28 receptors, resulting in inhibition of effort T cell function and T cell exhaustion. Additionally, PD-1 can inhibit T cell functions by increasing the expression of transcription factors such as BATF, which can further counter the signals downstream of TCR and CD28 co-stimulation.
Paper: Application of PD-1 Blockade in Cancer Immunotherapy. Xiaomo Wu, et al. Comput Struct Biotechnol J. 2019;17:661-674. PMC6558092, F1
Pathway figure: PD-1 signaling pathway in T cells.When engaged with a ligand, PD-1 becomes phosphorylated at its cytoplasmic tyrosine residue, leading to binding of protein tyrosine phosphatases (PTPs), such as SHP2
